Ifitm3: innate immunity interactions
Curated in InnateDB. Organism: Mus musculus.

Phosphorylation of Ifitm3 by FYN (phosphorylation reaction; FYN as enzyme, Ifitm3 as enzyme target). phosphotransferase assay, fibroblast, embryo, PMID 24627473